EC 1.17.4.4: vitamin-K-epoxide reductase (warfarin-sensitive) (BRENDA) (part 1 of 7)
Synonyms: phylloquinone epoxide reductase, reductase, phylloquinone epoxide, vitamin K 2,3-epoxide reductase, vitamin K 2,3-epoxide reductase complex subunit 1, vitamin K 2,3-epoxide reductase complex subunit-1, vitamin K epoxid reductase, vitamin K epoxide reductase, vitamin K epoxide reductase complex subunit 1, vitamin K oxidoreductase, Vitamin K reductase, vitamin K-2,3-epoxide reductase, vitamin K-2,3-epoxide reductase subunit 1, vitamin K-epoxide reductase, vitamin K1 epoxide reductase, vitaminK epoxide reductase, VKOR, VKOR complex, VKORC1, VKORC1 variant 2, VKORC1L1, VKORC1v2, warfarin sensitive vitamin K 2,3-epoxide reductase, warfarin-sensitive vitamin K1 2,3-epoxide reductase
BRENDA pathways: vitamin K-epoxide cycle
MetaCyc pathways: vitamin K-epoxide cycle
KEGG pathways: Biosynthesis of secondary metabolites; Ubiquinone and other terpenoid-quinone biosynthesis

Protein:
- Bos taurus, Rattus norvegicus, Canis lupus familiaris, Equus caballus, Homo sapiens, Mus musculus, Ovis aries, Sus scrofa, Rattus norvegicus Y139F, Anas platyrhynchos, Bubo scandiacus, Bubo virginianus, Gallus gallus, Struthio camelus, Mycobacterium tuberculosis, Actinomyces oris [Silverman 1990, Ryall 1990, Silverman 1988, Soute 1992, Mukharji 1985, Wallin 1997, Guenthner 1998, Begent 2001, Gardill 1990, Wallin 2001, Wallin 2003, Wilson 2003, Goodstadt 2004, Wallin 2004, Oldenburg 2005, Sun 2005, Deerfield 2006, Tie 2005, Wang 2005, Chu 2006, Jin 2007, Schelleman 2007, Davis 2007, Lasseur 2007, Rost 2009]
- further papers [Song 2008, Oner Ozgon 2008, Grandemange 2009, Spreafico 2008, Tie 2008, Berkner 2008, Wallin 2008, Garcia 2008, Choppin 2009, Ozer 2010, Rishavy 2011, Bevans 2013, Watanabe 2010, Van Horn 2013, Tie 2012, Tie 2013, Chen 2012, Rutkevich 2012, Itoh 2000, Luong 2017]
- Holtzman strain; Rattus norvegicus, Rattus norvegicus Holtzman [Preusch 1984, Siegfried 1983, Friedman 1980, Hildebrandt 1984, Whitlon 1978]
- Holtzman strain; warfarin-resistant rat; Rattus norvegicus [Whitlon 1978]
- Wistar strain; Rattus norvegicus, Rattus norvegicus Wistar [Lee 1984, Silverman 1988]
- gene VKORC1; Homo sapiens, Mus musculus, Rattus norvegicus [Oldenburg 2006, Hallgren 2006, Rettie 2006, Wajih 2006, Hatch 2006, Matagrin 2013]
- patient with warfarin resistance; Homo sapiens [Ainle 2008]
- subjects with calcification of the aortic far wall; Homo sapiens [Teichert 2008]
- warfarin-resistant strain; Mus musculus domesticus [Lasseur 2006]
- warfarin-susceptible strain; Mus musculus [Lasseur 2006]
- CYB_2278 (Q2JJF6); Synechococcus sp. JA-2-3B'a(2-13) [Liu 2014]
- DEHA2E06798g (Q6BQB6), VKORC1 (Q9BQB6) (DEHA2E06798g (Q6BQB6): gene rs9923231 or VKORC1; VKORC1 (Q9BQB6): gene rs9923231); Homo sapiens [Perez-Andreu 2012]
- VKOR (K4BAJ5); Solanum lycopersicum [Yu 2016]
- vkorc1 (E7F6X2), vkorc1l1 (Q502B2) (vkorc1 (E7F6X2): vitamin K epoxide reductase complex subunit 1 (Vkorc1); vkorc1l1 (Q502B2): vitamin K epoxide reductase complex subunit 1-like 1 (Vkorc1l1)); Danio rerio [Fernandez 2015]
- Vkorc1 (Q6TEK4); Rattus norvegicus [Ge 2017, Hatahet 2015]
- Vkorc1 (Q6TEK4) (gene VKORC1, mutant Y139F; Vkorc1 (Q6TEK4): warfarin-susceptible rats; gene VKORC1); Rattus norvegicus [Lasseur 2005]
- Vkorc1 (Q6TEK4) (gene VKORC1; Vkorc1 (Q6TEK4): gene rVkorc1); Rattus norvegicus [Hodroge 2011]
- Vkorc1 (Q6TEK9); Takifugu rubripes [Li 2020]
- VKORC1 (Q9BQB6); Homo sapiens [Rost 2004, Li 2004, Wang 2008, Crosier 2009, Wang 2010, Krettler 2015, Holden 2014, Czogalla 2013, Turgut Cosan 2017, Chatron 2017, Chatron 2020, Wu 2018, Li 2020, Chen 2021]
- VKORC1 (Q9BQB6) (VKORC1 (Q9BQB6): mutants V29L, V45A, and L128R, oveview); Homo sapiens [Fregin 2013]
- VKORC1 (Q9BQB6) (VKORC1 subunit 1; Chinese and Causasian men, gene VKORC1); Homo sapiens [Larramendy-Gozalo 2006]
- VKORC1 (Q9BQB6) (mutant V66M; VKORC1 (Q9BQB6): wild-type enzyme); Homo sapiens [Harrington 2005]
- VKORC1 (Q9BQB6) (vitamin K epoxide reductase complex subunit 1); Homo sapiens [Cao 2016, Jaenecke 2015, Shen 2017, Bevans 2015, Tew 2017, Sinhadri 2017]
- Vkorc1 (Q9CRC0); Mus musculus [Tew 2017]
- vkorc1l1 (B2GUS4); Xenopus tropicalis [Li 2020]
- Vkorc1l1 (Q6TEK5), Vkorc1 (Q9CRC0); Mus musculus [Caspers 2015]
- VKORC1L1 (Q8N0U8); Homo sapiens [Tie 2014]

Reaction and mechanism:
- phylloquinone + a protein with a disulfide bond + H2O = 2,3-epoxyphylloquinone + a protein with reduced L-cysteine residues (analysis of the reaction mechanism by quantum mechanical methods, modeling, the geometries of proposed model intermediates in the mechanisms are energy optimized); Homo sapiens [Deerfield 2006]
- phylloquinone + a protein with a disulfide bond + H2O = 2,3-epoxyphylloquinone + a protein with reduced L-cysteine residues (bi bi ping-pong mechanism for VKORC1, kinetic modeling); Homo sapiens [Bevans 2013]
- phylloquinone + a protein with a disulfide bond + H2O = 2,3-epoxyphylloquinone + a protein with reduced L-cysteine residues (ping-pong mechanism); Bos taurus [Silverman 1990]
- phylloquinone + a protein with a disulfide bond + H2O = 2,3-epoxyphylloquinone + a protein with reduced L-cysteine residues (protein structure and catalytic mechanism, the enzyme activity is rate-limiting for the following gamma-carboxylation step); Mus musculus, Homo sapiens, Rattus norvegicus [Oldenburg 2006]
- phylloquinone + a protein with a disulfide bond + H2O = 2,3-epoxyphylloquinone + a protein with reduced L-cysteine residues (quantum chemical study on mechanism and transition states. Once a key dissulfide is broken, the reaction proceeds largely downhill. The initial protonation of the epoxide oxygen is an important step, with the proton originating from a free mercapto group rather than a water molecule); Homo sapiens [Davis 2007]

Natural substrates and products:
- VKOR is a part of the post-translational protein-modification system that produces gamma-carboxylated proteins. The vitamin K-dependent gamma-carboxylation system consists of the vitamin K-dependent gamma-carboxylase, which requires the reduced hydroquinone form of vitamin K1 as a cofactor and the warfarin-sensitive enzyme vitamin K1 2,3-epoxide reductase, VKOR. VKOR and gamma-carboxylase are close enough together in the membrane to operate as a supramolecular assembly of proteins, in which substrates and products are shuttled efficiently from one component to the next. Calumenin is likely to have a regulatory role in controlling the activity of the system; Homo sapiens, Rattus norvegicus [Wallin 2004]
- VKORC1 is the key gene of the vitamin K cycle encoding the molecular target of coumarin-type anticoagulants vitaminK epoxide reductase, VKORC1 recycles vitamin K 2,3-epoxide to vitamin K hydroquinone, which functions as the essential cofactor for gamma-carboxylation of gamma-carboxyl-glutamic acid-domain proteins such as coagulation factors II, VII, IX, and X, proteins C, S, and Z, osteocalcin, matrix Gla protein MGP, and Gas6, gamma-glutamyl carboxylase, GGCX, is the enzyme that accomplishes the carboxylation reaction, VKORC1 represents the rate-limiting step in the reaction; Homo sapiens [Oldenburg 2005]
- the VKCFD2 disease, a vitamin K-dependent clotting factor deficiency, is caused by enzyme mutations, VKORC1 is the key component of the vitamin K reductase activity targeted by coumarin-derived drugs in prophylaxis and therapy of thrombosis; Homo sapiens [Oldenburg 2006]
- the enzyme is involved in angiogenesis; Homo sapiens [Wang 2005]
- the enzyme is involved in coagulation factor activity; Homo sapiens [Harrington 2005]
- the enzyme is involved in reduction of vitamin K, which is required by the gamma-glutamyl carboxylase, GGCX, transforming glutamate to gamma carboxyl glutamic acid in a vitamin K-dependent manner, gamma carboxyl glutamic acid is required for activity of proteins involved in coagulation, overview; Homo sapiens [Sun 2005]
- the enzyme is involved in regulation of response to oral anticoagulants of European-American warfarin patients; Homo sapiens [Rettie 2006]
- the enzyme, driven by the reducing agent DTT, reduces both vitamin K 2,3-epoxide and vitamin K to the activated hydroquinone form; Homo sapiens [Van Horn 2013]
- the reduction is linked to dithiol-dependent oxidative folding of proteins in the ER by protein disulfide isomerase, PDI, oxidative folding of reduced RNase triggers the reduction of vitamin K epoxid and the gamma-carboxylation of the synthetic gamma-carboxylase peptide substrate FLEEL, overview; Rattus norvegicus [Wajih 2006]
- vitamin K epoxide reductase is the enzyme responsible for the recycling of vitamin K 2,3-epoxide to vitamin K hydroquinone, a cofactor that is essential for the synthesis of several blood coagulation factors; Homo sapiens [Larramendy-Gozalo 2006]
- 2,3-epoxy-2,3-dihydro-2-methyl-3-phytyl-1,4-naphthoquinone + 1,4-dithiothreitol + H2O -> 2-methyl-3-phytyl-1,4-naphthoquinone + oxidized dithiothreitol; Homo sapiens [Fregin 2013]
- 2,3-epoxy-2,3-dihydro-2-methyl-3-phytyl-1,4-naphthoquinone + 1,4-dithiothreitol + H2O <=> 2-methyl-3-phytyl-1,4-naphthoquinone + oxidized dithiothreitol; Gallus gallus, Rattus norvegicus, Anas platyrhynchos, Struthio camelus, Bubo scandiacus, Bubo virginianus, Homo sapiens [Watanabe 2010, Fregin 2013]
- 2,3-epoxy-2,3-dihydro-2-methyl-3-phytyl-1,4-naphthoquinone + 1,4-dithiothreitol -> 2-hydroxy-2-methyl-3-phytyl-2,3-dihydronaphthoquinone + oxidized dithiothreitol; Rattus norvegicus, Rattus norvegicus Holtzman, Bos taurus [Preusch 1984, Friedman 1980, Soute 1992, Hildebrandt 1984, Whitlon 1978, Wallin 2001]
- 2,3-epoxy-2,3-dihydro-2-methyl-3-phytyl-1,4-naphthoquinone + 1,4-dithiothreitol -> 2-hydroxy-2-methyl-3-phytyl-2,3-dihydronaphthoquinone + oxidized dithiothreitol (i.e. vitamin K 2,3-epoxide, the enzyme initiates the vitamin K catalytic cycle, overview; product: i.e. vitamin K); Homo sapiens [Deerfield 2006]
- 2,3-epoxy-2,3-dihydro-2-methyl-3-phytyl-1,4-naphthoquinone + 1,4-dithiothreitol -> 2-hydroxy-2-methyl-3-phytyl-2,3-dihydronaphthoquinone + oxidized dithiothreitol (i.e. vitamin K 2,3-epoxide, the enzyme is supposed to catalyze the reduction of the epoxide to quinone and of the quinone to vitamin K hydroquinone); Rattus norvegicus [Gardill 1990]
- 2,3-epoxy-2,3-dihydro-2-methyl-3-phytyl-1,4-naphthoquinone + 1,4-dithiothreitol -> 2-hydroxy-2-methyl-3-phytyl-2,3-dihydronaphthoquinone + oxidized dithiothreitol (i.e. vitamin K 2,3-epoxide; product: i.e. vitamin K); Mus musculus, Homo sapiens, Rattus norvegicus, Mus musculus domesticus [Oldenburg 2006, Lasseur 2005, Lasseur 2006, Tie 2005, Wajih 2006]
- 2,3-epoxy-2,3-dihydro-2-methyl-3-phytyl-1,4-naphthoquinone + 1,4-dithiothreitol -> 2-hydroxy-2-methyl-3-phytyl-2,3-dihydronaphthoquinone + oxidized dithiothreitol (i.e. vitamin K 2,3-epoxide; product: i.e. vitamin K, an important cofactor for the posttranslational gamma-carboxylation of several blood coagulation factors); Homo sapiens [Wang 2005]
- 2,3-epoxyphylloquinone + a protein with reduced L-cysteine residues -> phylloquinone + a protein with a disulfide bond + H2O; Homo sapiens, Xenopus tropicalis, Takifugu rubripes [Chatron 2020, Wu 2018, Li 2020, Chen 2021]
- 2,3-epoxyphylloquinone + AH2 -> phylloquinone + A + ?; Homo sapiens [Bevans 2013]
- 2,3-epoxyphylloquinone + AH2 -> phylloquinone + A + ? (VKOR reduces vitamin K using membrane-embedded thiols, Cys132 and Cys135, which become oxidized with concomitant VKOR inactivation. VKOR is subsequently reactivated by an unknown redox protein that might act directly on the Cys132-Cys135 residues); Homo sapiens [Rishavy 2011]
- 2,3-epoxyphylloquinone + AH2 -> phylloquinone + A + ? (the enzyme catalyzes the reduction of vitamin K 2,3-epoxide to vitamin K1, overview); Rattus norvegicus [Hodroge 2011]
- 2-methyl-3-phytyl-1,4-naphthoquinone + oxidized dithiothreitol + H2O -> 2,3-epoxy-2,3-dihydro-2-methyl-3-phytyl-1,4-naphthoquinone + 1,4-dithiothreitol; Homo sapiens, Mycobacterium tuberculosis [Bevans 2013, Van Horn 2013, Tie 2012, Fregin 2013, Chen 2012, Perez-Andreu 2012]
- 2-methyl-3-phytyl-1,4-naphthoquinone + oxidized dithiothreitol + H2O -> 2,3-epoxy-2,3-dihydro-2-methyl-3-phytyl-1,4-naphthoquinone + 1,4-dithiothreitol (reduction of vitamin K 2,3-epoxide to vitamin K); Rattus norvegicus [Hodroge 2011]
- 2-methyl-3-phytyl-1,4-naphthoquinone + oxidized dithiothreitol + H2O <=> 2,3-epoxy-2,3-dihydro-2-methyl-3-phytyl-1,4-naphthoquinone + 1,4-dithiothreitol; Gallus gallus, Rattus norvegicus, Anas platyrhynchos, Struthio camelus, Bubo scandiacus, Bubo virginianus, Homo sapiens [Watanabe 2010, Matagrin 2013, Fregin 2013]
- 2-methyl-3-phytyl-1,4-naphthoquinone + oxidized dithiothreitol -> 2,3-epoxy-2,3-dihydro-2-methyl-3-phytyl-1,4-naphthoquinone + 1,4-dithiothreitol; Homo sapiens [Tie 2013]
- phylloquinone + a protein with reduced L-cysteine residues -> phylloquinol + a protein with a disulfide bond; Homo sapiens, Xenopus tropicalis, Takifugu rubripes [Chatron 2020, Wu 2018, Li 2020, Chen 2021]
- vitamin K 2,3-epoxide + dithiothreitol -> vitamin K + oxidized dithiothreitol; Bos taurus, Mus musculus [Silverman 1988, Song 2008]
- vitamin K 2,3-epoxide + dithiothreitol -> vitamin K + oxidized dithiothreitol (reaction in metabolic pathway of vitamin K); Rattus norvegicus, Rattus norvegicus Wistar [Lee 1984]
- vitamin K 2,3-epoxide + dithiothreitol -> vitamin K + oxidized dithiothreitol (thioredoxin is the possible physiological electron acceptor); Rattus norvegicus, Rattus norvegicus Wistar [Silverman 1988]
- vitamin K1 2,3-epoxide + dithiothreitol -> vitamin K1 + oxidized dithiothreitol (VKORC1 contains missense mutations in the two heritable human diseases: combined deficiency of vitamin-K-dependent clotting factors type 2 (VKCFD2, Online Mendelian Inheritance in Man 607473) and resistance to coumarin-type anticoagulant drugs (warfarin resistance, WR, Online Mendelian Inheritance in man 122700)); Homo sapiens [Rost 2004]
- vitamin K1 2,3-epoxide + dithiothreitol -> vitamin K1 + oxidized dithiothreitol (two patients suffering from combined deficiency of vitamin K-dependent clotting factors type 2 possess a R98W substitution at the presumed cytoplasmic end of TM alpha-helix 2. Because the residue is far-removed from the proposed active site its mutation is, therefore assumed to disrupt VKORC1 structure or VKOR complex assembly rather than catalysis); Homo sapiens [Goodstadt 2004]

References:
[Preusch 1984] Preusch, P.C.; Suttie, J.W. Lapachol inhibition of vitamin K epoxide reductase and vitamin K quinone reductase (1984), Arch. Biochem. Biophys., 234, 405-412.
[Siegfried 1983] Siegfried, C.M. Purification and properties of a factor from rat liver cytosol which stimulates vitamin K epoxide reductase (1983), Arch. Biochem. Biophys., 223, 129-139.
[Friedman 1980] Friedman, P.A.; Griep, A.E. In vitro inhibition of vitamin K dependent carboxylation by tetrachloropyridinol and the imidazopyridines (1980), Biochemistry, 19, 3381-3386.
[Lee 1984] Lee, J.J.; Fasco, M.J. Metabolism of vitamin K and vitamin K 2,3-epoxide via interaction with a common disulfide (1984), Biochemistry, 23, 2246-2252.
[Silverman 1990] Silverman, R.B.; Nandi, D.L. Effect of N-ethylmaleimide on beef and rat liver vitamin K1 epoxide reductase (1990), J. Enzyme Inhib., 3, 289-294.
[Ryall 1990] Ryall, R.P.; Nandi, D.L.; Silverman, R.B. Substituted vitamin K epoxide analogues. New competitive inhibitors and substrates of vitamin K1 epoxide reductase (1990), J. Med. Chem., 33, 1790-1797.
[Silverman 1988] Silverman, R.B.; Nandi, D.R. Reduced thioredoxin: a possible physiological cofactor for vitamin K epoxide reductase. Further support for an active site disulfide (1988), Biochem. Biophys. Res. Commun., 155, 1248-1254.
[Soute 1992] Soute, B.M.; Groenen-van Dooren, M.M.; Holmgren, A.; Lundström, J.; Vermeer, C. Stimulation of the dithiol-dependent reductases in the vitamin K cycle by the thioredoxin system. Strong synergistic effects with protein disulphide-isomerase (1992), Biochem. J., 281, 255-259.
[Mukharji 1985] Mukharji, I.; Silverman, R.B. Purification of a vitamin K epoxide reductase that catalyzes conversion of vitamin K 2,3-epoxide to 3-hydroxy-2-methyl-3-phytyl-2,3-dihydronaphthoquinone (1985), Proc. Natl. Acad. Sci. USA, 82, 2713-2717.
[Wallin 1997] Wallin, R.; Guenthner, T.M. Purification of warfarin-sensitive vitamin K epoxide reductase (1997), Methods Enzymol., 282, 396-408.
[Guenthner 1998] Guenthner, T.M.; Cai, D.; Wallin, R. Co-purification of microsomal epoxide hydrolase with the warfarin-sensitive vitamin K cycle (1998), Biochem. Pharmacol., 55, 169-175.
[Begent 2001] Begent, L.A.; Hill, A.P.; Steventon, G.B.; Hutt, A.J.; Pallister, C.J.; Cowell, D.C. Characterization and purification of the vitamin K1 2,3 epoxide reductase system from rat liver (2001), J. Pharm. Pharmacol., 53, 481-486.
[Hildebrandt 1984] Hildebrandt, E.F.; Preusch.P.C.; Patterson, J.L.; Suttie, J.W. Solubilization and characterization of vitamin K epoxide reductase from normal and warfarin-resistant rat liver microsomes (1984), Arch. Biochem. Biophys., 228, 480-492.
[Gardill 1990] Gardill, S.L.; Suttie, J.W. Vitamin K epoxide and quinone reductase activities. Evidence for reduction by a common enzyme (1990), Biochem. Pharmacol., 40, 1055-1061.
[Whitlon 1978] Whitlon, D.S.; Sadowski, J.A.; Suttie, J.W. Mechanism of coumarin action: significance of vitamin K epoxide reductase inhibition (1978), Biochemistry, 17, 1371-1377.
[Wallin 2001] Wallin, R.; Hutson, S.M.; Cain, D.; Sweatt, a.; Sane, D.C. A molecular mechanism for genetic warfarin resistance in the rat (2001), FASEB J., 15, 2542-2544.
[Rost 2004] Rost, S.; Fregin, A.; Ivaskevicius, V.; Conzelmann, E.; Hortnagel, K.; Pelz, H.J.; Lappegard, K.; Seifried, E.; Scharrer, I.; Tuddenham, E.G.; Müller, C.R.; Strom, T.M.; Oldenburg, J. Mutations in VKORC1 cause warfarin resistance and multiple coagulation factor deficiency type 2 (2004), Nature, 427, 537-541.
[Li 2004] Li, T.; Chang, C.Y.; Jin, D.Y.; Lin, P.J.; Khvorova, A.; Stafford, D.W. Identification of the gene for vitamin K epoxide reductase (2004), Nature, 427, 541-544.
[Harrington 2005] Harrington, D.J.; Underwood, S.; Morse, C.; Shearer, M.J.; Tuddenham, E.G.; Mumford, A.D. Pharmacodynamic resistance to warfarin associated with a Val66Met substitution in vitamin K epoxide reductase complex subunit 1 (2005), Thromb. Haemost., 93, 23-26.
[Wallin 2003] Wallin, R.; Sane, D.C.; Hutson, S.M. Vitamin K 2,3-epoxide reductase and the vitamin K-dependent gamma-carboxylation system (2003), Thromb. Res., 108, 221-226.
[Wilson 2003] Wilson, C.R.; Sauer, J.M.; Carlson, G.P.; Wallin, R.; Ward, M.P.; Hooser, S.B. Species comparison of vitamin K1 2,3-epoxide reductase activity in vitro: kinetics and warfarin inhibition (2003), Toxicology, 189, 191-198.
[Goodstadt 2004] Goodstadt, L.; Ponting, C.P. Vitamin K epoxide reductase: homology, active site and catalytic mechanism (2004), Trends Biochem. Sci., 29, 289-292.
[Wallin 2004] Wallin, R.; Hutson, S.M. Warfarin and the vitamin K-dependent gamma-carboxylation system (2004), Trends Mol. Med., 10, 299-302.
[Oldenburg 2006] Oldenburg, J.; Bevans, C.G.; Mueller, C.R.; Watzka, M. Vitamin K epoxide reductase complex subunit 1 (VKORC1): the key protein of the vitamin K cycle (2006), Antioxid. Redox Signal., 8, 347-353.
[Larramendy-Gozalo 2006] Larramendy-Gozalo, C.; Yang, J.Q.; Verstuyft, C.; Bodin, L.; Dubert, L.; Zhang, Y.; Xu, C.; Fan, L.; Jaillon, P.; Becquemont, L. Genetic polymorphism of vitamin K epoxide reductase (VKORC1) 1173C>T in a Chinese and a Caucasian population (2006), Basic Clin. Pharmacol. Toxicol., 98, 611-613.
[Hallgren 2006] Hallgren, K.W.; Qian, W.; Yakubenko, A.V.; Runge, K.W.; Berkner, K.L. r-VKORC1 expression in factor IX BHK cells increases the extent of factor IX carboxylation but is limited by saturation of another carboxylation component or by a shift in the rate-limiting step (2006), Biochemistry, 45, 5587-5598.
[Oldenburg 2005] Oldenburg, J. VKORC1: The little big protein (2005), Blood, 106, 3683-3684.
[Sun 2005] Sun, Y.M.; Jin, D.Y.; Camire, R.M.; Stafford, D.W. Vitamin K epoxide reductase significantly improves carboxylation in a cell line overexpressing factor X (2005), Blood, 106, 3811-3815.
[Rettie 2006] Rettie, A.E.; Farin, F.M.; Beri, N.G.; Srinouanprachanh, S.L.; Rieder, M.J.; Thijssen, H.H. A case study of acenocoumarol sensitivity and genotype-phenotype discordancy explained by combinations of polymorphisms in VKORC1 and CYP2C9 (2006), Br. J. Clin. Pharmacol., 62, 617-620.
[Deerfield 2006] Deerfield, D.I.; Davis, C.H.; Wymore, T.; Stafford, D.W.; Pedersen, L.G. Quantum chemical study of the mechanism of action of vitamin K epoxide reductase (VKOR) (2006), Int. J. Quantum Chem., 106, 2944-2952.
[Lasseur 2005] Lasseur, R.; Longin-Sauvageon, C.; Videmann, B.; Billeret, M.; Berny, P.; Benoit, E. Warfarin resistance in a french strain of rats (2005), J. Biochem. Mol. Toxicol., 19, 379-385.
[Lasseur 2006] Lasseur, R.; Grandemange, A.; Longin-Sauvageon, C.; Berny, P.; Benoit, E. Heterogeneity of the coumarin anticoagulant targeted vitamin K epoxide reduction system. Study of kinetic parameters in susceptible and resistant mice (Mus musculus domesticus) (2006), J. Biochem. Mol. Toxicol., 20, 221-229.
[Tie 2005] Tie, J.K.; Nicchitta, C.; von Heijne, G.; Stafford, D.W. Membrane topology mapping of vitamin K epoxide reductase by in vitro translation/cotranslocation (2005), J. Biol. Chem., 280, 16410-16416.
[Wajih 2006] Wajih, N.; Hutson, S.M.; Wallin, R. Disulfide dependent protein folding is linked to operation of the vitamin K cycle in the endoplasmic reticulum: A protein disulfide isomerase-VKORC1 redox enzyme complex appears to be responsible for vitamin K1 2,3-epoxide reduction (2006), J. Biol. Chem., 282, 2626-2635.
[Hatch 2006] Hatch, E.; Sconce, E.A.; Daly, A.K.; Kamali, F. A rapid genotyping method for the vitamin K epoxide reductase complex subunit 1 (VKORC1) gene (2006), J. Thromb. Haemost., 4, 1158-1159.
[Wang 2005] Wang, Y.; Zhen, Y.; Shi, Y.; Chen, J.; Zhang, C.; Wang, X.; Yang, X.; Zheng, Y.; Liu, Y.; Hui, R. Vitamin K epoxide reductase: a protein involved in angiogenesis (2005), Mol. Cancer Res., 3, 317-323.
[Chu 2006] Chu, P.H.; Huang, T.Y.; Williams, J.; Stafford, D.W. Purified vitamin K epoxide reductase alone is sufficient for conversion of vitamin K epoxide to vitamin K and vitamin K to vitamin KH2 (2006), Proc. Natl. Acad. Sci. USA, 103, 19308-19313.
[Teichert 2008] Teichert, M.; Visser, L.E.; van Schaik, R.H.; Hofman, A.; Uitterlinden, A.G.; De Smet, P.A.; Witteman, J.C.; Stricker, B.H. Vitamin K epoxide reductase complex subunit 1 (VKORC1) polymorphism and aortic calcification: the Rotterdam Study (2008), Arterioscler. Thromb. Vasc. Biol., 28, 771-776.
[Jin 2007] Jin, D.Y.; Tie, J.K.; Stafford, D.W. The conversion of vitamin K epoxide to vitamin K quinone and vitamin K quinone to vitamin K hydroquinone uses the same active site cysteines (2007), Biochemistry, 46, 7279-7283.
[Wang 2008] Wang, D.; Chen, H.; Momary, K.M.; Cavallari, L.H.; Johnson, J.A.; Sadee, W. Regulatory polymorphism in vitamin K epoxide reductase complex subunit 1 (VKORC1) affects gene expression and warfarin dose requirement (2008), Blood, 112, 1013-1021.
[Schelleman 2007] Schelleman, H.; Chen, Z.; Kealey, C.; Whitehead, A.S.; Christie, J.; Price, M.; Brensinger, C.M.; Newcomb, C.W.; Thorn, C.F.; Samaha, F.F.; Kimmel, S.E. Warfarin response and vitamin K epoxide reductase complex 1 in African Americans and Caucasians (2007), Clin. Pharmacol. Ther., 81, 742-747.
[Ainle 2008] Ainle, F.N.; Mumford, A.; Tallon, E.; McCarthy, D.; Murphy, K. A vitamin K epoxide reductase complex subunit 1 mutation in an Irish patient with warfarin resistance (2008), Ir. J. Med. Sci., 177, 159-161.
[Davis 2007] Davis, C.H.; Deerfield, D.; Wymore, T.; Stafford, D.W.; Pedersen, L.G. A quantum chemical study of the mechanism of action of Vitamin K epoxide reductase (VKOR) II. Transition states (2007), J. Mol. Graph. Model., 26, 401-408.
[Lasseur 2007] Lasseur, R.; Grandemange, A.; Longin-Sauvageon, C.; Berny, P.; Benoit, E. Comparison of the inhibition effect of different anticoagulants on vitamin K epoxide reductase activity from warfarin-susceptible and resistant rat (2007), Pestic. Biochem. Physiol., 88, 203-208.
[Rost 2009] Rost, S.; Pelz, H.J.; Menzel, S.; MacNicoll, A.D.; Leon, V.; Song, K.J.; Jaekel, T.; Oldenburg, J.; Mueller, C.R. Novel mutations in the VKORC1 gene of wild rats and mice--a response to 50 years of selection pressure by warfarin? (2009), BMC Genet., 10, 4-4.
[Song 2008] Song, Y.; Vera, N.; Kohn, M.H. Vitamin K epoxide reductase complex subunit 1 (Vkorc1) haplotype diversity in mouse priority strains (2008), BMC Res. Notes, 1, 125.
[Oner Ozgon 2008] Oner Ozgon, G.; Langaee, T.Y.; Feng, H.; Buyru, N.; Ulutin, T.; Hatemi, A.C.; Siva, A.; Saip, S.; Johnson, J.A. VKORC1 and CYP2C9 polymorphisms are associated with warfarin dose requirements in Turkish patients (2008), Eur. J. Clin. Pharmacol., 64, 889-894.
[Crosier 2009] Crosier, M.D.; Peter, I.; Booth, S.L.; Bennett, G.; Dawson-Hughes, B.; Ordovas, J.M. Association of sequence variations in vitamin K epoxide reductase and gamma-glutamyl carboxylase genes with biochemical measures of vitamin K status (2009), J. Nutr. Sci. Vitaminol., 55, 112-119.
[Grandemange 2009] Grandemange, A.; Kohn, M.H.; Lasseur, R.; Longin-Sauvageon, C.; Berny, P.; Benoit, E. Consequences of the Y139F Vkorc1 mutation on resistance to AVKs: in-vivo investigation in a 7th generation of congenic Y139F strain of rats (2009), Pharmacogenet. Genomics, 19, 742-750.
[Spreafico 2008] Spreafico, M.; Loadigiani, C.; van Leeuwen, Y.; Pizzotti, D.; Rota, L.L.; Rosendaal, F.R.; Mannucci, P.M.; Peyvandi, F. Effects of CYP2C9 and VKORC1 on INR variations and dose rewuirements during initial phase of anticoagulant therapy (2008), Pharmacogenomics, 9, 1237-1250.
[Tie 2008] Tie, J.K.; Stafford, D.W. Structure and function of vitamin K epoxide reductase (2008), Vitam. Horm., 78, 103-130.
[Berkner 2008] Berkner, K.L. Vitamin K-dependent carboxylation (2008), Vitam. Horm., 78, 131-156.
[Wallin 2008] Wallin, R.; Wajih, N.; Hutson, S.M. VKORC1: a warfarin-sensitive enzyme in vitamin K metabolism and biosynthesis of vitamin K-dependent blood coagulation factors (2008), Vitam. Horm., 78, 227-246.
[Garcia 2008] Garcia, A.A.; Reitsma, P.H. VKORC1 and the vitamin K cycle (2008), Vitam. Horm., 78, 23-33.
[Choppin 2009] Choppin, A.; Irwin, I.; Lach, L.; McDonald, M.G.; Rettie, A.E.; Shao, L.; Becker, C.; Palme, M.P.; Paliard, X.; Bowersox, S.; Dennis, D.M.; Druzgala, P. Effect of tecarfarin, a novel vitamin K epoxide reductase inhibitor, on coagulation in beagle dogs (2009), Br. J. Pharmacol., 158, 1536-1547.
[Wang 2010] Wang, Y.; Luo, F.; Zheng, Y.; Fan, X.; Chen, J.; Zhang, Y.; Hui, R. VKORC1 haplotypes influence the performance characteristics of PIVKAII for screening of hepatocellular carcinoma (2010), Clin. Chem. Lab. Med., 48, 1475-1479.
[Ozer 2010] Ozer, N.; Cam, N.; Tangurek, B.; Ozer, S.; Uyarel, H.; Oz, D.; Guney, M.R.; Ciloglu, F. The impact of CYP2C9 and VKORC1 genetic polymorphism and patient characteristics upon warfarin dose requirements in an adult Turkish population (2010), Heart Vessels, 25, 155-162.
[Rishavy 2011] Rishavy, M.A.; Usubalieva, A.; Hallgren, K.W.; Berkner, K.L. Novel insight into the mechanism of the vitamin K oxidoreductase (VKOR): electron relay through Cys43 and Cys51 reduces VKOR to allow vitamin K reduction and facilitation of vitamin K-dependent protein carboxylation (2011), J. Biol. Chem., 286, 7267-7278.
[Hodroge 2011] Hodroge, A.; Longin-Sauvageon, C.; Fourel, I.; Benoit, E.; Lattard, V. Biochemical characterization of spontaneous mutants of rat VKORC1 involved in the resistance to antivitamin K anticoagulants (2011), Arch. Biochem. Biophys., 515, 14-20.
[Bevans 2013] Bevans, C.G.; Krettler, C.; Reinhart, C.; Tran, H.; Kossmann, K.; Watzka, M.; Oldenburg, J. Determination of the warfarin inhibition constant Ki for vitamin K 2,3-epoxide reductase complex subunit-1 (VKORC1) using an in vitro DTT-driven assay (2013), Biochim. Biophys. Acta, 1830, 4202-4210.
[Watanabe 2010] Watanabe, K.P.; Saengtienchai, A.; Tanaka, K.D.; Ikenaka, Y.; Ishizuka, M. Comparison of warfarin sensitivity between rat and bird species (2010), Comp. Biochem. Physiol. C, 152, 114-119.
[Van Horn 2013] Van Horn, W.D. Structural and functional insights into human vitamin K epoxide reductase and vitamin K epoxide reductase-like1 (2013), Crit. Rev. Biochem. Mol. Biol., 48, 357-372.
[Matagrin 2013] Matagrin, B.; Hodroge, A.; Montagut-Romans, A.; Andru, J.; Fourel, I.; Besse, S.; Benoit, E.; Lattard, V. New insights into the catalytic mechanism of vitamin K epoxide reductase (VKORC1) - The catalytic properties of the major mutations of rVKORC1 explain the biological cost associated to mutations (2013), FEBS Open Bio, 3, 144-150.
[Tie 2012] Tie, J.K.; Jin, D.Y.; Stafford, D.W. Human vitamin K epoxide reductase and its bacterial homologue have different membrane topologies and reaction mechanisms (2012), J. Biol. Chem., 287, 33945-33955.
[Tie 2013] Tie, J.K.; Jin, D.Y.; Tie, K.; Stafford, D.W. Evaluation of warfarin resistance using TALENs-mediated vitamin K epoxide reductase knockout HEK293 cells (2013), J. Thromb. Haemost., 11, 1556-1564.
[Fregin 2013] Fregin, A.; Czogalla, K.J.; Gansler, J.; Rost, S.; Taverna, M.; Watzka, M.; Bevans, C.G.; Mueller, C.R.; Oldenburg, J. A new cell culture-based assay quantifies vitamin K 2,3-epoxide reductase complex subunit 1 function and reveals warfarin resistance phenotypes not shown by the dithiothreitol-driven VKOR assay (2013), J. Thromb. Haemost., 11, 872-880.
[Chen 2012] Chen, D.; Cousins, E.; Sandford, G.; Nicholas, J. Human herpesvirus 8 viral interleukin-6 interacts with splice variant 2 of vitamin K epoxide reductase complex subunit 1 (2012), J. Virol., 86, 1577-1588.
[Rutkevich 2012] Rutkevich, L.A.; Williams, D.B. Vitamin K epoxide reductase contributes to protein disulfide formation and redox homeostasis within the endoplasmic reticulum (2012), Mol. Biol. Cell, 23, 2017-2027.
[Perez-Andreu 2012] Perez-Andreu, V.; Teruel, R.; Corral, J.; Roldan, V.; Garcia-Barbera, N.; Salloum-Asfar, S.; Gomez-Lechon, M.J.; Bourgeois, S.; Deloukas, P.; Wadelius, M.; Vicente, V.; Gonzalez-Conejero, R.; Martinez, C. miR-133a regulates vitamin K 2,3-epoxide reductase complex subunit 1 (VKORC1), a key protein in the vitamin K cycle (2012), Mol. Med., 18, 1466-1472.
[Krettler 2015] Krettler, C.; Bevans, C.G.; Reinhart, C.; Watzka, M.; Oldenburg, J. Tris(3-hydroxypropyl)phosphine is superior to dithiothreitol for in vitro assessment of vitamin K 2,3-epoxide reductase activity (2015), Anal. Biochem., 474, 89-94 .
[Holden 2014] Holden, R.M.; Booth, S.L.; Tuttle, A.; James, P.D.; Morton, A.R.; Hopman, W.M.; Nolan, R.L.; Garland, J.S. Sequence variation in vitamin K epoxide reductase gene is associated with survival and progressive coronary calcification in chronic kidney disease (2014), Arterioscler. Thromb. Vasc. Biol., 34, 1591-1596 .
[Cao 2016] Cao, Z.; van Lith, M.; Mitchell, L.J.; Pringle, M.A.; Inaba, K.; Bulleid, N.J. The membrane topology of vitamin K epoxide reductase is conserved between human isoforms and the bacterial enzyme (2016), Biochem. J., 473, 851-858 .
[Jaenecke 2015] Jaenecke, F.; Friedrich-Epler, B.; Parthier, C.; Stubbs, M.T. Membrane composition influences the activity of in vitro refolded human vitamin K epoxide reductase (2015), Biochemistry, 54, 6454-6461 .
[Ge 2017] Ge, B.; Zhang, Z.; Lam, T.T.; Zuo, Z. Puerarin offsets the anticoagulation effect of warfarin in rats by inducing rCyps, upregulating vitamin K epoxide reductase and inhibiting thrombomodulin (2017), Biopharm. Drug Dispos., 38, 33-49 .
[Czogalla 2013] Czogalla, K.J.; Biswas, A.; Wendeln, A.C.; Westhofen, P.; Müller, C.R.; Watzka, M.; Oldenburg, J. Human VKORC1 mutations cause variable degrees of 4-hydroxycoumarin resistance and affect putative warfarin binding interfaces (2013), Blood, 122, 2743-2750 .
[Itoh 2000] Itoh, S.; Onishi, S. Developmental changes of vitamin K epoxidase and reductase activities involved in the vitamin K cycle in human liver (2000), Early Hum. Dev., 57, 15-23 .
[Fernandez 2015] Fernandez, I.; Vijayakumar, P.; Marques, C.; Cancela, M.L.; Gavaia, P.J.; Laize, V. Zebrafish vitamin K epoxide reductases expression in vivo, along extracellular matrix mineralization and under phylloquinone and warfarin in vitro exposure (2015), Fish Physiol. Biochem., 41, 745-759 .
[Turgut Cosan 2017] Turgut Cosan, D.; Yazici, H.U.; Colak, E.; Soyocak, A.; Degirmenci, I.; Kurt, H.; Birdane, A.; Colak, E.; Gunes, H.V. Susceptiveness of vitamin K epoxide reductase complex subunit 1 gene polymorphism in essential hypertension (2017), Genet. Test. Mol. Biomarkers, 21, 292-297 .
[Luong 2017] Luong, T.T.; Reardon-Robinson, M.E.; Siegel, S.D.; Ton-That, H. Reoxidation of the thiol-disulfide oxidoreductase MdbA by a bacterial vitamin K epoxide reductase in the biofilm-forming actinobacterium actinomyces oris (2017), J. Bacteriol., 199, e00817-16 .
[Tie 2014] Tie, J.K.; Jin, D.Y.; Stafford, D.W. Conserved loop cysteines of vitamin K epoxide reductase complex subunit 1-like 1 (VKORC1L1) are involved in its active site regeneration (2014), J. Biol. Chem., 289, 9396-9407 .
[Liu 2014] Liu, S.; Cheng, W.; Fowle Grider, R.; Shen, G.; Li, W. Structures of an intramembrane vitamin K epoxide reductase homolog reveal control mechanisms for electron transfer (2014), Nat. Commun., 5, 3110 .
[Shen 2017] Shen, G.; Cui, W.; Zhang, H.; Zhou, F.; Huang, W.; Liu, Q.; Yang, Y.; Li, S.; Bowman, G.R.; Sadler, J.E.; Gross, M.L.; Li, W. Warfarin traps human vitamin K epoxide reductase in an intermediate state during electron transfer (2017), Nat. Struct. Mol. Biol., 24, 69-76 .
[Bevans 2015] Bevans, C.G.; Krettler, C.; Reinhart, C.; Watzka, M.; Oldenburg, J. Phylogeny of the vitamin K 2,3-epoxide reductase (VKOR) family and evolutionary relationship to the disulfide bond formation protein B (DsbB) family (2015), Nutrients, 7, 6224-6249 .
[Tew 2017] Tew, B.Y.; Hong, T.B.; Otto-Duessel, M.; Elix, C.; Castro, E.; He, M.; Wu, X.; Pal, S.K.; Kalkum, M.; Jones, J.O. Vitamin K epoxide reductase regulation of androgen receptor activity (2017), Oncotarget, 8, 13818-13831 .
[Yu 2016] Yu, Z.B.; Yang, X.J.; Du, J.J.; Wan, C.M.; Xu, J.N.; Wang, W.J.; Feng, Y.G.; Wang, X.Y. A homologue of vitamin K epoxide reductase in Solanum lycopersicum is involved in resistance to osmotic stress (2016), Physiol. Plant., 156, 311-322 .
[Hatahet 2015] Hatahet, F.; Blazyk, J.L.; Martineau, E.; Mandela, E.; Zhao, Y.; Campbell, R.E.; Beckwith, J.; Boyd, D. Altered Escherichia coli membrane protein assembly machinery allows proper membrane assembly of eukaryotic protein vitamin K epoxide reductase (2015), Proc. Natl. Acad. Sci. USA, 112, 15184-15189 .
[Chatron 2017] Chatron, N.; Chalmond, B.; Trouve, A.; Benoit, E.; Caruel, H.; Lattard, V.; Tchertanov, L. Identification of the functional states of human Vitamin K epoxide reductase from molecular dynamics simulations (2017), RSC Adv., 7, 52071-52090 .
[Sinhadri 2017] Sinhadri, B.C.S.; Jin, D.Y.; Stafford, D.W.; Tie, J.K. Vitamin K epoxide reductase and its paralogous enzyme have different structures and functions (2017), Sci. Rep., 7, 17632 .
[Caspers 2015] Caspers, M.; Czogalla, K.J.; Liphardt, K.; Mueller, J.; Westhofen, P.; Watzka, M.; Oldenburg, J. Two enzymes catalyze vitamin K 2,3-epoxide reductase activity in mouse VKORC1 is highly expressed in exocrine tissues while VKORC1L1 is highly expressed in brain (2015), Thromb. Res., 135, 977-983 .
[Chatron 2020] Chatron, N.; Abi Khalil, R.; Benoit, E.; Lattard, V. Structural investigation of the vitamin K epoxide reductase (VKORC1) binding site with vitamin K (2020), Biochemistry, 59, 1351-1360.
[Wu 2018] Wu, S.; Chen, X.; Jin, D.Y.; Stafford, D.W.; Pedersen, L.G.; Tie, J.K. Warfarin and vitamin K epoxide reductase a molecular accounting for observed inhibition (2018), Blood, 132, 647-657.
[Li 2020] Li, S.; Liu, S.; Yang, Y.; Li, W. Characterization of warfarin inhibition kinetics requires stabilization of intramembrane vitamin K epoxide reductases (2020), J. Mol. Biol., 432, 5197-5208.
[Chen 2021] Chen, X.; Liu, Y.; Furukawa, N.; Jin, D.Y.; Paul Savage, G.; Stafford, D.W.; Suhara, Y.; Williams, C.M.; Tie, J.K. A novel vitamin K derived anticoagulant tolerant to genetic variations of vitamin K epoxide reductase (2021), J. Thromb. Haemost., 19, 689-700.